MNXR206793: reaction in the MetaNetX namespace

Reaction: rosuvastatin-glucuronide [side 1] + H(+) [side 1] + ADP [side 1] + phosphate [side 1] = rosuvastatin-glucuronide [side 2] + ATP [side 1] + H2O [side 1]
Mass and charge balanced. Transport between compartments.
Compounds:
- rosuvastatin-glucuronide (MNXM1583046; vmhM:rsvgluc), C56H70CaF2N6O24S2, charge 0, SMILES CC(C)C1=C(/C=C/C(O)CC(O)CC(=O)OC2OC(C(=O)[O-])C(O)C(O)C2O)C(C2=CC=C(F)C=C2)=NC(N(C)S(C)(=O)=O)=N1.CC(C)C1=C(C=CC(O)CC(O)CC(=O)OC2OC(C(=O)[O-])C(O)C(O)C2O)C(C2=CC=C(F)C=C2)=NC(N(C)S(C)(=O)=O)=N1.[Ca+2]
- H(+) (MNXM1; mnx:PROTON), H, charge 1, SMILES [H+]
- ADP (MNXM40333; chebi:456216), C10H12N5O10P2, charge -3, SMILES NC1=NC=NC2=C1N=CN2[C@@H]1O[C@H](COP(=O)([O-])OP(=O)([O-])[O-])[C@@H](O)[C@H]1O
- phosphate (MNXM9; chebi:43474), HO4P, charge -2, SMILES [H]OP(=O)([O-])[O-]
- ATP (MNXM3; chebi:30616), C10H12N5O13P3, charge -4, SMILES NC1=NC=NC2=C1N=CN2[C@@H]1O[C@H](COP(=O)([O-])OP(=O)([O-])OP(=O)([O-])[O-])[C@@H](O)[C@H]1O
- H2O (WATER; mnx:WATER), H2O, charge 0, SMILES [H]O[H]

The same reaction in each source database:
- VMH RSVGLUCabc: Water [cytosol] + ATP [cytosol] + rosuvastatin-glucuronide [extracellular] => h [cytosol] + ADP [cytosol] + hydrogenphosphate [cytosol] + rosuvastatin-glucuronide [cytosol]
